bis(acetato)(1-adamantylamine)amminedichloroplatinum(IV)
Homo sapiens, Comparative Toxicogenomics Database, MeSH C482801

Bis(acetato)(1-adamantylamine)amminedichloroplatinum(IV) results in increased localization of protein:
- TNFRSF10A (PMID 21037225)

Bis(acetato)(1-adamantylamine)amminedichloroplatinum(IV) results in increased expression of mRNA:
- TNFRSF10B (PMID 21037225)

Bis(acetato)(1-adamantylamine)amminedichloroplatinum(IV) results in increased uptake of protein:
- TNFSF10 (PMID 21037225)

Interactions in context:
- bis(acetato)(1-adamantylamine)amminedichloroplatinum(IV) promotes the reaction [TNFSF10 protein results in increased cleavage of and results in increased activity of CASP3 protein] (PMID 21037225)
- bis(acetato)(1-adamantylamine)amminedichloroplatinum(IV) promotes the reaction [TNFSF10 protein results in increased cleavage of and results in increased activity of CASP8 protein] (PMID 21037225)
- TNFRSF10B protein promotes the reaction [bis(acetato)(1-adamantylamine)amminedichloroplatinum(IV) promotes the reaction [TNFSF10 protein results in increased cleavage of and results in increased activity of CASP8 protein]] (PMID 21037225)
- bis(acetato)(1-adamantylamine)amminedichloroplatinum(IV) results in increased expression of and results in increased localization of TNFRSF10B protein (PMID 21037225)
